MNXR165265: reaction in the MetaNetX namespace

Reaction: GMP (MNXM1101285) + H2O (WATER) = aldehydo-D-ribose 5-phosphate (MNXM1363911) + guanine (MNXM733114)
Mass and charge balanced.
EC numbers: 3.2.2

The same reaction in each source database:
- MetaCyc RXN0-7352: GMP + H2O => guanine + D-ribose 5-phosphate
